A biochemical reaction

## Equation
S-Adenosyl-L-methionine + Luteolin <=> S-Adenosyl-L-homocysteine + Chrysoeriol

## Compounds
S-Adenosyl-L-methionine (C00019, C15H22N6O5S)
S-Adenosyl-L-homocysteine (C00021, C14H20N6O5S)
Luteolin (C01514, C15H10O6)
Chrysoeriol (C04293, C16H12O6)

## Substrate-product pairs
S-Adenosyl-L-methionine / S-Adenosyl-L-homocysteine (RC00003)
Luteolin / Chrysoeriol (RC00392)

## Pathways
Flavone and flavonol biosynthesis (map00944)

Name of this reaction: S-adenosyl-L-methionine:5,7,3',4'-tetrahydroxyflavone 3'-O-methyltransferase
KEGG reaction R03587

## Enzymes
flavone 3'-O-methyltransferase (EC 2.1.1.42)

## Orthologs
caffeic acid 3-O-methyltransferase / acetylserotonin O-methyltransferase / flavone 3'-O-methyltransferase (COMT, K13066): Arabidopsis OMT1

## Cross-references
RHEA: 14592
